chymotrypsin like elastase 1
Class: enzyme
Family: S1: Chymotrypsin
Genes: human CELA1; mouse Cela1; rat Cela1

Ligands:
telaprevir (inhibitor, inhibition; pIC50 7.5; human; PMID 19841155)